Organism: Clostridium kluyveri (strain ATCC 8527 / DSM 555 / NBRC 12016 / NCIMB 10680 / K1)

Member: Formate--tetrahydrofolate ligase, gene fhs (CKL_0440), UniProt A5N5B3, EC 6.3.4.3
  (6S)-5,6,7,8-tetrahydrofolate + formate + ATP = (6R)-10-formyltetrahydrofolate + ADP + phosphate [RHEA:20221]
  Evidence for the pathway: by sequence model
Member: Bifunctional protein FolD, gene folD (CKL_0442), UniProt A5N5B5, EC 1.5.1.5, 3.5.4.9
  (6R)-5,10-methylene-5,6,7,8-tetrahydrofolate + NADP(+) = (6R)-5,10-methenyltetrahydrofolate + NADPH [RHEA:22812]
  (6R)-5,10-methenyltetrahydrofolate + H2O = (6R)-10-formyltetrahydrofolate + H(+) [RHEA:23700]
  Evidence for the pathway: by sequence model
Member: Serine hydroxymethyltransferase, gene glyA (CKL_1284), UniProt A5N7P5, EC 2.1.2.1
  (6R)-5,10-methylene-5,6,7,8-tetrahydrofolate + glycine + H2O = (6S)-5,6,7,8-tetrahydrofolate + L-serine [RHEA:15481]
  Cofactors: pyridoxal 5'-phosphate
  Location: Cytoplasm
  Function: Catalyzes the reversible interconversion of serine and glycine with tetrahydrofolate (THF) serving as the one-carbon carrier. This reaction serves as the major source of one-carbon groups required for the biosynthesis of purines, thymidylate, methionine, and other important biomolecules. Also exhibits THF-independent aldolase activity toward beta-hydroxyamino acids, producing glycine and aldehydes, via a retro-aldol mechanism.
  Evidence for the pathway: by sequence model

Pathway: tetrahydrofolate interconversion (one-carbon metabolism) in Clostridium kluyveri (strain ATCC 8527 / DSM 555 / NBRC 12016 / NCIMB 10680 / K1).
